Occurrence, Ballooning degeneration (hepatocyte) leads to Induction, Microvesicular fat
Key event relationship 853, AOP-Wiki
Upstream event: Occurrence, Ballooning degeneration (hepatocyte)
Downstream event: Induction, Microvesicular fat

Part of:
- Phospholipase A2 (LPLA2) inhibitors leading to hepatotoxicity (AOP 130)